Innate Antiviral Immune Response by Porcine Enteric Coronavirus
Modulation of Innate Antiviral Immune Response by Porcine Enteric Coronavirus. Kunli Zhang, et al. Front Microbiol. 2022;13:845137. PMC8882816, F3

Non-structural protein (NSP) of porcine enteric coronavirus (PEC) antagonizes innate immune response. Retinoic acid-inducible gene I (RIG-I), melanoma differentiation-associated gene 5 (MDA5), and Toll-like receptors (TLRs) recognize the invading virus and induce pro-inflammatory cytokines, type I/III interferons (IFNs) by nuclear factor-κB (NF-κB) and (RIG-I)-like receptors (RLRs) signaling pathway, respectively. Extracellular Type I and III IFNs recognized by IFN-I receptor (IFNAR) and type III IFN receptor (IFNLR) to phosphorylate JAK1 and TYK2. And then, STAT1/2 is recruited and phosphorylated to form three STAT complexes. STAT1 and STAT2 form heterodimers and recruit IRF9 or IRF1. These complexes enter the nucleus and induce type I and III ISGs, inflammatory cytokines production. NSPs of PEC antagonize various steps of this antiviral response. stands for negative regulation; stands for type I IFN; and stands for type III IFN.

Automatic matches of the figure's words to Homo sapiens gene names (unchecked): TLR3, TLR7, IRF3, TBK1, TLR8, MYD88, MAVS, TLR4, TYK2, STAT2, IRF9, IRF1, STAT3
Automatic matches of the figure's words to Mus musculus gene names (unchecked): Tlr3, Tlr7, Irf3, Tbk1, Tlr8, Myd88, Mavs, Tlr4, Tyk2, Stat2, Irf9, Irf1, Stat3
